Reaction: alpha-lactose (MNXM1104434) + H2O (WATER) = D-galactose (MNXM1108176) + D-glucose (MNXM1364061)
Mass and charge balanced.

The same reaction in each source database:
- SABIO-RK: H2O + alpha-Lactose = D-Glucose + D-Galactose
- ModelSEED: H2O + LACT = D-Glucose + Galactose

Names: Lactose galactohydrolase; R01100; b-galactosidase; beta-galactosidase; rll_223; LACZpp; lactase
EC numbers: 3.2.1.108 (lactase); 3.2.1.23 (beta-galactosidase)
Source identifiers: SABIO-RK 46, ModelSEED rxn00816, ModelSEED rxn11244, ModelSEED rxn29965
MetaNetX MNXR132724
